chlorogenic acid degradation (MetaCyc pathway; reactions matched in BKMS-react)

1. chlorogenate + H2O = caffeate + quinate
   enzyme: tannase (EC 3.1.1.20); chlorogenate hydrolase (EC 3.1.1.42); feruloyl esterase (EC 3.1.1.73)
   note: natural substrates
   ids: KEGG R02997; MetaCyc CHLOROGENATE-HYDROLASE-RXN; BRENDA BR10661
Gene names in square brackets are Swiss-Prot proteins with that EC number.